Reaction catalysed:
- a D-alpha-amino acid + a quinone + H2O = a 2-oxocarboxylate + a quinol + NH4(+)
Rhea reactions: a D-alpha-amino acid + a quinone + H2O = a 2-oxocarboxylate + a quinol + NH4(+) (RHEA:45996)
Cofactors recorded on its proteins: FAD (3)

Swiss-Prot proteins (3 in 3 organisms):
- Helicobacter pylori (Campylobacter pylori): dadA (A3KEZ1)
- Helicobacter pylori (strain ATCC 700392 / 26695) (Campylobacter pylori): dadA (O25597)
- Helicobacter pylori (strain J99 / ATCC 700824) (Campylobacter pylori J99): dadA (Q9ZKQ7)

This is EC 1.4.5.1, D-amino acid dehydrogenase (quinone).
Other names: DadA
Class: Oxidoreductases (EC 1.-.-.-) > Acting on the CH-NH2 group of donors (EC 1.4.-.-) > With a quinone or similar compound as acceptor (EC 1.4.5.-)
Comments:
- The enzyme from the bacterium Helicobacter pylori is highly specific for D-proline, while the enzyme from the bacterium Escherichia coli B is most active with D-alanine, D-phenylalanine and D-methionine.
- This enzyme may be the same as EC 1.4.99.6.
